Reactions of EC class 1 outside named pathways (BKMS-react)

-  (EC 1): Ecdysone <=> 26-Hydroxyecdysone
   note: 26-hydroxylase; natural substrates
   ids: KEGG R08142
-  (EC 1): Biotin sulfoxide + NADPH + H+ <=> Biotin + NADP+ + H2O
   note: natural substrates
   ids: 
-  (EC 1): 2 N-Methyl-cyclo(L-Trp-L-Phe) <=> (-)-Ditryptophenaline
   note: natural substrates
   ids: 
-  (EC 1): Histidyltryptophyldiketopiperazine <=> Dehydrohistidyltryptophyldiketopiperazine
   note: natural substrates
   ids: 
-  (EC 1): Roquefortine D <=> Roquefortine C
   note: natural substrates
   ids: